A biochemical reaction

## Equation
all-trans-Polyprenyl diphosphate + 1,4-Dihydroxy-2-naphthoate <=> Demethylmenaquinol + Diphosphate + CO2

## Compounds
* CO2 (C00011, CO2)
* Diphosphate (C00013, H4P2O7)
* 1,4-Dihydroxy-2-naphthoate (C03657, C11H8O4)
* all-trans-Polyprenyl diphosphate (C05847, C5H12O7P2(C5H8)n)
* Demethylmenaquinol (C19847, C15H16O2(C5H8)n)

## Substrate-product pairs
* 1,4-Dihydroxy-2-naphthoate / Demethylmenaquinol (RC03264)

## Pathways
* Ubiquinone and other terpenoid-quinone biosynthesis (map00130)
* Metabolic pathways (map01100)
* Biosynthesis of secondary metabolites (map01110)
* Biosynthesis of cofactors (map01240)

## Modules
* Menaquinone biosynthesis, chorismate (+ polyprenyl-PP) => menaquinol (M00116)

This reaction is all-trans-polyprenyl-diphosphate:1,4-dihydroxy-2-naphthoate polyprenyltransferase.
KEGG reaction R10757

## Enzymes
* 1,4-dihydroxy-2-naphthoate polyprenyltransferase (EC 2.5.1.74)

## Orthologs
* 1,4-dihydroxy-2-naphthoate polyprenyltransferase (menA, K02548): E. coli menA
